Pathway figure: Sites of action of novel treatments for Graves hyperthyroidism
Paper: Management of Graves Thyroidal and Extrathyroidal Disease: An Update. George J Kahaly. J Clin Endocrinol Metab. 2020 Dec;105(12):3704-3720. PMC7543578, F2
Text mining of the figure suggests these Homo sapiens genes: CD4, CD40, TSHR, IL6, IGF1R

Caption: (A) Sites of action of novel treatments for Graves hyperthyroidism. Four (I-IV) mechanisms of action are represented. (I) K1-70 is a human anti-TSH-R blocking mAb. (II) Iscalimab is an anti-CD40 mAb blocking CD40-CD40 ligand (CD154) costimulatory pathway. (III) ATX-GD-59 is an “apitope” restoring immune tolerance to the TSH-R. (IV) Rituximab is an anti-CD20 Mab that inhibits B-cells and reduces autoantibody production. (B) Sites of action of novel treatments for Graves orbitopathy. Seven (I-VII) mechanisms of action are represented. (I) Mycophenolate has a dual antiproliferative effect on B and T cells. (II) Anticytokine therapies inhibit inflammatory molecules, for example, proinflammatory cytokines, chemoattractants, adhesion molecules, growth factors, etc., and include an anti-IL-6R mAb, tocilizumab, as well as anti-TNFα Ab. (III and IV) B cell targeting therapies include rituximab, an anti-CD20 mAb causing B cell depletion, and an anti-BAFF mAb (belimumab) preventing BAFF from interacting with its receptors. (V) Teprotumumab, an anti-IGF-1R mAb blocking the activation of orbital target cells (fibroblasts) with subsequent excess release of hydrophilic acidic mucopolysaccharides (GAG) and signaling of IGF-1R has been recently cleared by the FDA. (VI) K1-70 is an anti-TSH-R mAb blocking TSH-R activation by stimulatory TSH-R-Ab. (VII) Small molecules bind to the transmembrane domain of the TSH-R blocking its activation. mAb, monoclonal antibody; BAFF, B cell activating factor; CD40L, CD40 ligand; IGF-1R, insulin-like growth factor-1 receptor; IL-6R, interleukin-6 receptor; TNFα, tumor necrosis factor-α; TSH-R, thyrotropin receptor; TSH-R-Ab, thyrotropin receptor antibody; MHC class II, major histocompatibility class II molecule.
